Pathway: menaquinone biosynthesis
Organism: Coxiella burnetii (strain RSA 331 / Henzerling II)

Class: Quinol/quinone metabolism

Sub-pathway: menaquinol from 1,4-dihydroxy-2-naphthoate
Step 2 of 2: Ubiquinone/menaquinone biosynthesis C-methyltransferase UbiE, gene ubiE (COXBURSA331_A0067), UniProt A9N9F4, EC 2.1.1.163, 2.1.1.201
  a 2-demethylmenaquinol + S-adenosyl-L-methionine = a menaquinol + S-adenosyl-L-homocysteine + H(+) [RHEA:42640]
  a 2-methoxy-6-(all-trans-polyprenyl)benzene-1,4-diol + S-adenosyl-L-methionine = a 5-methoxy-2-methyl-3-(all-trans-polyprenyl)benzene-1,4-diol + S-adenosyl-L-homocysteine + H(+) [RHEA:28286]
  Evidence for the pathway: by sequence model
